Glycerone (cpd00157) in ModelSEED biochemistry

formula C3H6O3, charge 0, mass 90.0; SMILES O=C(CO)CO; InChIKey RXKJFZQQPQGTFL-UHFFFAOYSA-N

Synonyms: 1,3-Dihydroxy-2-propanone; 1,3-Dihydroxyacetone; 1,3-Dihydroxydimethyl ketone; 1,3-Dihydroxypropan-2-one; 1,3-Dihydroxypropanone; 1,3-dihydroxyacetone; 1,3-dihydroxypropan-2-one; 1,3-propanediol-2-one

KEGG C00184; MetaCyc DIHYDROXYACETONE; ChEBI 16016; BiGG dha

Formed in:
- H2O + Glycerone-phosphate => Phosphate + Glycerone (rxn00743, EC 3.1.3.1, 3.1.3.2)
- NAD + Glycerol <=> NADH + H+ + Glycerone (rxn00762, EC 1.1.1.6)
- NADP + Glycerol <=> NADPH + H+ + Glycerone (rxn00764, EC 1.1.1.156)
- Formaldehyde + D-Xylulose5-phosphate <=> Glyceraldehyde3-phosphate + Glycerone (rxn01048, EC 2.2.1.3)
- Formaldehyde + 2-(1,2-Dihydroxyethyl)-TPP <=> TPP + Glycerone (rxn04677, EC 2.2.1.3)
- Glycerone [outside] <=> Glycerone [inside] (rxn05532)
- Glycerol + A <=> Glycerone + AH2 (rxn05925, EC 1.1.99.22)
- D-fructose-6-phosphate <=> Glyceraldehyde3-phosphate + Glycerone (rxn08429)
- H+ [outside] + Glycerone [outside] <=> H+ [inside] + Glycerone [inside] (rxn12553)
- Glycerol + Acceptor <=> Glycerone + Donor-H2 (rxn19851, EC 1.1.99.22)
- beta-D-Fructose 6-phosphate <=> Glyceraldehyde3-phosphate + Glycerone (rxn26038, EC 4.1.2.-)
- Glycerol + Sulfur-Acceptors <=> 2 H+ + Glycerone + Donor-H2 (rxn49144)
- Formaldehyde + H+ + Hydroxypyruvate => CO2 + Glycerone (rxn57467)
- Cyclic de-hypoxanthine futalosine <=> Glycerone + 1,4-Dihydroxy-6-naphthoate (rxn59025)
Consumed in:
- ATP + Glycerone <=> ADP + H+ + Glycerone-phosphate (rxn00744, EC 2.7.1.29)
- Phosphoenolpyruvate + Glycerone => Pyruvate + Glycerone-phosphate (rxn00745, EC 2.7.1.121)
- H+ + Glycerone + NADH-P-OR-NOP <=> Glycerol + NAD-P-OR-NOP (rxn22066, EC 1.1.1.-)
- H+ + Glycerone + PTSH-PHOSPHORYLATED <=> Glycerone-phosphate + PTSH-MONOMER (rxn42033)
- H+ + Glycerone + PTSH-PHOSPHORYLATED <=> Glycerone-phosphate + Protein-Histidines (rxn57883)